MNXR115345: beta-primeverosidase

Reaction: a 6-O-(beta-D-xylopyranosyl)-beta-D-glucopyranoside (MNXM7003) + H2O (WATER) = an alcohol (MNXM730846) + a 6-O-(beta-D-xylopyranosyl)-beta-D-glucopyranose (MNXM735231)
Not balanced or not checked.
Compounds:
- a 6-O-(beta-D-xylopyranosyl)-beta-D-glucopyranoside (MNXM7003; chebi:2220), C11H19O10*, charge 0, SMILES [*]O[C@@H]1O[C@H](CO[C@@H]2OC[C@@H](O)[C@H](O)[C@H]2O)[C@@H](O)[C@H](O)[C@H]1O
- H2O (WATER; mnx:WATER), H2O, charge 0, SMILES [H]O[H]
- an alcohol (MNXM730846; metacycM:Alcohols), H4O*, charge 0, SMILES [H]O[*]([H])([H])[H]
- a 6-O-(beta-D-xylopyranosyl)-beta-D-glucopyranose (MNXM735231; chebi:16405), C11H20O10, charge 0, SMILES O[C@@H]1[C@@H](O)[C@H](O)O[C@H](CO[C@@H]2OC[C@@H](O)[C@H](O)[C@H]2O)[C@H]1O
EC numbers: 3.2.1.149 (beta-primeverosidase)

The same reaction in each source database:
- MetaCyc 3.2.1.149-RXN: a 6-O-(beta-D-xylopyranosyl)-beta-D-glucopyranoside + H2O => primeverose + an alcohol
